MNXR121629: RXN-2224.c

Reaction: benzoyl-CoA + (Z)-3-hydroxypropyl glucosinolate = glucomalcommin + CoA
Mass and charge balanced.
Compounds:
- benzoyl-CoA (MNXM1363941; chebi:57369), C28H36N7O17P3S, charge -4, SMILES CC(C)(COP(=O)([O-])OP(=O)([O-])OC[C@H]1O[C@@H](N2C=NC3=C2N=CN=C3N)[C@H](O)[C@@H]1OP(=O)([O-])[O-])[C@@H](O)C(=O)NCCC(=O)NCCSC(=O)C1=CC=CC=C1
- (Z)-3-hydroxypropyl glucosinolate (MNXM8117; chebi:183090), C10H18NO10S2, charge -1, SMILES O=S(=O)([O-])O/N=C(/CCCO)S[C@@H]1O[C@H](CO)[C@@H](O)[C@H](O)[C@H]1O
- glucomalcommin (MNXM1368148; metacycM:3-BENZOYLOXYPROPYL-GLUCOSINOLATE), C17H22NO11S2, charge -1, SMILES O=C(OCCC/C(=N/OS(=O)(=O)[O-])S[C@@H]1O[C@H](CO)[C@@H](O)[C@H](O)[C@H]1O)C1=CC=CC=C1
- CoA (MNXM727276; chebi:57287), C21H32N7O16P3S, charge -4, SMILES CC(C)(COP(=O)([O-])OP(=O)([O-])OC[C@H]1O[C@@H](N2C=NC3=C2N=CN=C3N)[C@H](O)[C@@H]1OP(=O)([O-])[O-])[C@@H](O)C(=O)NCCC(=O)NCCS

The same reaction in each source database:
- MetaCyc RXN-2224: 3-hydroxypropyl-glucosinolate + benzoyl-CoA => glucomalcommin + coenzyme A
- ModelSEED rxn23787 (RXN-2224.c): Benzoyl-CoA + 3-hydroxypropyl-glucosinolate = CoA + 3-benzoyloxypropyl-glucosinolate
